MNXR183901: reaction in the MetaNetX namespace

Reaction: diphosphate (MNXM11) = ATP (MNXM3) + C-terminal Gly-Gly residue (MNXM727945)
Not balanced or not checked.

The same reaction in each source database:
- ModelSEED rxn41183: ATP + H+ + Thi-S = PPi
